Organism: Homo sapiens
Category: Metabolic

Description
Metabolites of p-Phenylenediamine are predicted with biotransformer.

Proteins
Cytochrome P450 1A2 (CYP1A2, P05177)

Compounds and other labels in the diagram
Liver

References
PMID 35536252

Pathway: p-Phenylenediamine Predicted Metabolism Pathway new (PW176174)